WRN: innate immunity interactions
Curated in InnateDB. Organism: Homo sapiens.

Phosphorylation of WRN by ATM (phosphorylation reaction; ATM as enzyme, WRN as enzyme target). in-gel kinase assay, PMID 10608806